Regulated operon: pepT
Species: Bacillus subtilis 168
Database: DBTBS 4.1

Genes
Genes Synonyms Direction Genome position Function COG ID
pepT
+ 3995075..3996307 COG2195E

Operon evidence: Northern blotting (1.4 kb transcript)
Reference: Yoshida K, et al. (2000), BSORF
Comments: A longer (2.0 kb) transcript was also detected. Its significance is unclear.

Promoters

No Data

Terminator

Terminator sequence Absolute position Position from stop codon Free energy [kcal/mol] Downstream of
CAAAAGCCAGTCCAAAAAAGGACTGGCTTTTTTGTGTGAAAA
     >>>>>>>>      <<<<<<<<
3996316..3996337
9..30
-17.0
pepT
